Reaction: Hydroxylamine + D-Alaninamide <-> NH3 + D-Alaninoylhydroxamic acid (SABIO-RK)
MetaNetX Reaction: MNXR129483

Rhodococcus sp.: amidase (EC 3.5.1.4). Source: Acyl transfer activity of an amidase from Rhodococcus sp. strain R312: formation of a wide range of hydroxamic acids (PMID 9687439).
  - D-Alaninamide + Hydroxylamine => D-Alaninoylhydroxamic acid + NH3; rate law Ping Pong Bi Bi; recombinant; pH 8, 22 °C; Km(D-Alaninamide) 0.379 M, concentration(D-Alaninamide) 0.1 M, concentration(unknown compound) 0.00165 mg/ml, Km(Hydroxylamine) 1.939 M, kcat 3353 s^-1, concentration(Hydroxylamine) 0.5 M